An enzyme

## Reaction
2-nitroimidazole + H2O = imidazol-2-one + nitrite

## Reactions in KEGG
Azomycin + H2O <=> Imidazol-2-one + Nitrite (R10133)

## Substrates
2-nitroimidazole; H2O

## Products
imidazol-2-one; nitrite

Name of this enzyme: 2-nitroimidazole nitrohydrolase
EC 3.5.99.9
Class: Hydrolases > Acting on carbon-nitrogen bonds, other than peptide bonds > In other compounds
Systematic name: 2-nitroimidazole nitrohydrolase
Also called: NnhA; 2NI nitrohydrolase; 2NI denitrase

## Comment
The enzyme catalyses the initial step in the biodegradation of 2-nitroimidazole by the soil bacterium Mycobacterium sp. JS330

## Orthologs
2-nitroimidazole nitrohydrolase (nnhA, K20764)

## History
EC 3.5.99.9 created 2012

## References
Qu Y and Spain JC. Catabolic pathway for 2-nitroimidazole involves a novel nitrohydrolase that also confers drug resistance. Environ Microbiol 13:1010-7 (2011) PMID:21244596
